EC 5.3.2.M1 (BRENDA)
BRENDA pathways: aerobic toluene degradation; phenol degradation
KEGG pathways: Benzoate degradation; Microbial metabolism in diverse environments
MetaCyc pathways: 2,2'-dihydroxybiphenyl degradation; 2,3-dihydroxybenzoate degradation; 3-chlorocatechol degradation III (meta pathway); 4-amino-3-hydroxybenzoate degradation; carbazole degradation; catechol degradation to 2-hydroxypentadienoate II; fluorene degradation I; orthanilate degradation; protocatechuate degradation III (para-cleavage pathway)